mycocyclosin biosynthesis

Organisms with evidence: Mycobacterium tuberculosis H37Rv
Source: MetaCyc
The source copy stores no step order; order and directions below are inferred from shared metabolites.

Identifier: PWY-7236
Pathway class: Secondary Metabolite Biosynthesis
Expected taxonomic range: Bacteria

Reaction steps:
1. 2 L-tyrosyl-[tRNATyr] => 2 tRNATyr + cyclo-(L-tyrosyl-L-tyrosyl) + 2 H+ (EC 2.3.2.21; RXN-14336)
   enzyme: cyclo(L-tyrosyl-L-tyrosyl) synthase [Mycobacterium tuberculosis], encoded by Rv2275
2. cyclo-(L-tyrosyl-L-tyrosyl) + 2 reduced ferredoxin [iron-sulfur] cluster + 2 H+ + oxygen => mycocyclosin + 2 oxidized ferredoxin [iron-sulfur] cluster + 2 H2O (EC 1.14.19.70; RXN-14313)
   enzyme: mycocyclosin synthase [Mycobacterium tuberculosis], encoded by cyp121 (Rv2276)

Genes (2): Rv2275, cyp121
